Relations of Homo sapiens ZNF184 in Comparative Toxicogenomics Database, through Pathway Commons
Gene-to-gene relations here were derived automatically, often by joining two papers through a shared chemical. They need not mean that one gene acts on the other.

ZNF184 is affected by 2,3,7,8-tetrachlorodibenzodioxine [PMID 22574217]; CGP 52608 [PMID 28238834]; Lactic Acid [PMID 30851411]; N(alpha)-methyl-L-tryptophan [PMID 31054353]; aflatoxin M1 [PMID 30928695]; benzo[a]pyrene [PMID 27901495]; benzo[a]pyrene diol epoxide I [PMID 20382639]; copper(II) sulfate [PMID 19549813]; cyclosporin A [PMID 20106945, 25562108]; ethyl methanesulfonate [PMID 23649840]; formaldehyde [PMID 20655997]; lead(0) [PMID 31636367]; leflunomide [PMID 28988120]; methyl methanesulfonate [PMID 23649840]; nickel sulfate [PMID 22714537]; quercetin [PMID 21632981]; urethane [PMID 28818685]; valproic acid [PMID 25979313, 29154799].
ZNF184 is in a complex with RORA.